MIRLET7C (Homo sapiens): relations recorded in Comparative Toxicogenomics Database
This database curates links between chemicals and genes. Its gene-to-gene pairs are inferred by rule, often only because both genes are linked to the same chemical, so the cited papers may not show a direct effect.

MIRLET7C changes the state of RELA [PMID 24704393].
MIRLET7C controls expression of CCND1 [PMID 33982124]; CD34 [PMID 24704393]; KRAS [PMID 24704393]; KRT5 [PMID 24704393].
MIRLET7C is affected by 17beta-estradiol [PMID 22403704, 30328349]; 17beta-hydroxy-5alpha-androstan-3-one [PMID 25846647]; 5-aza-2'-deoxycytidine [PMID 24704393]; Licochalcone B [PMID 33647349]; Mercury [PMID 26252056]; Radon [PMID 23294299]; Resveratrol [PMID 22016468, 25605016]; Silver [PMID 24974767]; all-trans-retinoic acid [PMID 23903816]; arsenite(3-) [PMID 24704393]; benzo[a]pyrene [PMID 27901495]; bis(2-ethylhexyl) phthalate [PMID 30481674]; bisphenol A [PMID 22403704, 30328349]; cadmium dichloride [PMID 27510461]; decabromodiphenyl ether [PMID 34166751]; doxorubicin [PMID 26842497]; fluoride salt [PMID 33982124]; formaldehyde [PMID 21147603]; hydrogen peroxide [PMID 26339600]; isoprene [PMID 31765140]; mono(2-ethyl-5-hydroxyhexyl) phthalate [PMID 30481674]; mono(2-ethyl-5-oxohexyl) phthalate [PMID 30481674]; paracetamol [PMID 28545106]; paraquat [PMID 28619522]; progesterone [PMID 30328349].
MIRLET7C is affected by sodium arsenite [PMID 24431212, 28972549, 34032870]; sodium fluoride [PMID 33982124].